Vehicle Emissions (part 7 of 8)
Mus musculus, Comparative Toxicogenomics Database, MeSH D001335

- [lipopolysaccharide, E coli O55-B5 co-treated with Vehicle Emissions] results in increased expression of TMEM252 mRNA (PMID 15522845)
- [Vehicle Emissions results in increased abundance of Particulate Matter] which results in increased expression of TMEM35A mRNA (PMID 34429070)
- [Vehicle Emissions results in increased abundance of Particulate Matter] which results in decreased expression of TMSB4X mRNA (PMID 31568751)
- 3-(4-methylphenylsulfonyl)-2-propenenitrile inhibits the reaction [Vehicle Emissions results in increased secretion of TNF protein] (PMID 16705808)
- astaxanthine inhibits the reaction [[Vehicle Emissions results in increased abundance of Particulate Matter] which results in increased expression of TNF mRNA] (PMID 33008094)
- Dexamethasone inhibits the reaction [[Vehicle Emissions results in increased abundance of Particulate Matter] which results in increased expression of TNF protein] (PMID 39067743)
- lupeol inhibits the reaction [[Vehicle Emissions results in increased abundance of Particulate Matter] which results in increased expression of TNF protein] (PMID 39067743)
- [Streptozocin co-treated with Vehicle Emissions] results in increased expression of TNF protein (PMID 23147376)
- [Vehicle Emissions results in increased abundance of Particulate Matter] which results in increased expression of TNF mRNA (PMID 31568751, 33008094, 33222683)
- [Vehicle Emissions results in increased abundance of Particulate Matter] which results in increased expression of TNF protein (PMID 33525689, 39067743)
- [Vehicle Emissions results in increased abundance of Particulate Matter] which results in decreased expression of TNFRSF8 mRNA (PMID 34429070)
- [Vehicle Emissions results in increased abundance of Particulate Matter] which results in increased expression of TOX3 mRNA (PMID 34429070)
- [Vehicle Emissions results in increased abundance of Particulate Matter] which results in decreased expression of TPPP3 mRNA (PMID 31568751)
- [Vehicle Emissions results in increased abundance of Particulate Matter] which results in increased expression of TRBC2 mRNA (PMID 34429070)
- astaxanthine inhibits the reaction [[Vehicle Emissions results in increased abundance of Particulate Matter] which results in increased expression of TREM2 mRNA] (PMID 33008094)
- TREM2 protein affects the susceptibility to [Vehicle Emissions results in increased abundance of Particulate Matter] (PMID 33222683)
- [Vehicle Emissions results in increased abundance of Particulate Matter] which results in increased expression of TREM2 mRNA (PMID 33008094)
- [Vehicle Emissions results in increased abundance of Particulate Matter] which results in decreased expression of TRERF1 mRNA (PMID 36246901)
- [Vehicle Emissions results in increased abundance of Particulate Matter] which results in increased expression of TRH mRNA (PMID 34429070)
- [Vehicle Emissions results in increased abundance of Particulate Matter] which results in increased expression of TRIB3 mRNA (PMID 31568751)
- [Vehicle Emissions results in increased abundance of Particulate Matter] which results in increased expression of TRIM24 mRNA (PMID 36246901)
- pifithrin inhibits the reaction [Vehicle Emissions results in increased phosphorylation of TRP53 protein] (PMID 18940243)
- Vehicle Emissions results in increased phosphorylation of and results in increased activity of TRP53 protein (PMID 18940243)
- [Vehicle Emissions results in increased abundance of Particulate Matter] which results in increased expression of TRP53INP1 mRNA (PMID 36246901)
- [Vehicle Emissions results in increased abundance of Particulate Matter] which results in increased expression of TRPM4 mRNA (PMID 36246901)
- [Vehicle Emissions results in increased abundance of Particulate Matter] which results in increased expression of TRPM6 mRNA (PMID 34429070)
- [Vehicle Emissions results in increased abundance of Particulate Matter] which results in decreased expression of TRPV6 mRNA (PMID 34429070)
- [Vehicle Emissions results in increased abundance of Particulate Matter] which results in increased expression of TSHZ1 mRNA (PMID 31568751)
- [TTN gene mutant form affects the susceptibility to Vehicle Emissions] which results in increased expression of TTN mRNA (PMID 21222557, 21222557)
- [Vehicle Emissions results in increased abundance of Particulate Matter] which results in increased expression of TXNRD1 mRNA (PMID 31568751)
- [Vehicle Emissions results in increased abundance of Particulate Matter] which results in decreased expression of TYROBP mRNA (PMID 31568751)
- [Vehicle Emissions analog co-treated with Coal Tar analog co-treated with Tobacco Smoke Pollution analog] results in decreased expression of UBD mRNA (PMID 23274566)
- [Vehicle Emissions analog co-treated with Coal Tar analog] results in decreased expression of UBD mRNA (PMID 23274566)
- [Vehicle Emissions results in increased abundance of Particulate Matter] which results in decreased expression of UCN2 mRNA (PMID 36246901)
- [Vehicle Emissions results in increased abundance of Particulate Matter] which results in decreased expression of UNC13A mRNA (PMID 36246901)
- [Vehicle Emissions results in increased abundance of Particulate Matter] which affects the methylation of UNC45B intron (PMID 30975218)
- [VCAM1 gene mutant form affects the susceptibility to Vehicle Emissions] which results in decreased expression of VCAM1 mRNA (PMID 21222557, 21222557)
- [VCL gene mutant form affects the susceptibility to Vehicle Emissions] which results in decreased expression of VCL mRNA (PMID 21222557, 21222557)
- [Vehicle Emissions results in increased abundance of Particulate Matter] which results in decreased expression of VIM mRNA (PMID 31568751)
- [Vehicle Emissions results in increased abundance of Particulate Matter] which affects the expression of VMN1R219 mRNA (PMID 36293318)
- [Vehicle Emissions results in increased abundance of Particulate Matter] which affects the expression of VMN2R34 mRNA (PMID 36293318)
- [Vehicle Emissions results in increased abundance of Particulate Matter] which results in increased expression of VPS37B mRNA (PMID 31568751)
- [VTCN1 gene mutant form affects the susceptibility to Vehicle Emissions] which results in increased expression of VTCN1 mRNA (PMID 21222557, 21222557)
- [Vehicle Emissions results in increased abundance of Particulate Matter] which results in increased expression of WFDC18 mRNA (PMID 34609516)
- [Vehicle Emissions results in increased abundance of Particulate Matter] which results in decreased expression of WFDC6B mRNA (PMID 34429070)
- [Vehicle Emissions results in increased abundance of Particulate Matter] which results in increased expression of WWTR1 mRNA (PMID 36246901)
- [Vehicle Emissions results in increased abundance of Particulate Matter] which results in increased expression of XIST mRNA (PMID 34429070)
- [Vehicle Emissions results in increased abundance of Particulate Matter] which results in increased expression of XRCC5 mRNA (PMID 34429070)
- [Vehicle Emissions results in increased abundance of Particulate Matter] which results in increased expression of XYLT1 mRNA (PMID 34429070)
- [Vehicle Emissions results in increased abundance of Particulate Matter] which results in increased expression of ZCCHC12 mRNA (PMID 34429070)
- [Vehicle Emissions results in increased abundance of Particulate Matter] which affects the methylation of ZFP444 exon (PMID 30975218)
- [Vehicle Emissions results in increased abundance of Particulate Matter] which affects the methylation of ZFP982 intron (PMID 30975218)
- [Vehicle Emissions results in increased abundance of Particulate Matter] which results in increased expression of ZIC5 mRNA (PMID 34429070)

Effects on cell and tissue processes:
- [Vehicle Emissions results in increased abundance of Particulate Matter] which affects amino acid metabolic process, in Myocytes, Cardiac, Cell Line (PMID 36246901)
- [[Vehicle Emissions results in increased abundance of Particulate Matter] which affects amino acid metabolic process] which results in decreased abundance of Asparagine, in Myocytes, Cardiac, Cell Line (PMID 36246901)
- [[Vehicle Emissions results in increased abundance of Particulate Matter] which affects amino acid metabolic process] which results in decreased abundance of Citrulline, in Myocytes, Cardiac, Cell Line (PMID 36246901)
- [[Vehicle Emissions results in increased abundance of Particulate Matter] which affects amino acid metabolic process] which results in decreased abundance of Cysteine, in Myocytes, Cardiac, Cell Line (PMID 36246901)
- [[Vehicle Emissions results in increased abundance of Particulate Matter] which affects amino acid metabolic process] which results in decreased abundance of Glutamine, in Myocytes, Cardiac, Cell Line (PMID 36246901)
- [[Vehicle Emissions results in increased abundance of Particulate Matter] which affects amino acid metabolic process] which results in decreased abundance of Leucine, in Myocytes, Cardiac, Cell Line (PMID 36246901)
- [[Vehicle Emissions results in increased abundance of Particulate Matter] which affects amino acid metabolic process] which results in decreased abundance of Lysine, in Myocytes, Cardiac, Cell Line (PMID 36246901)
- [[Vehicle Emissions results in increased abundance of Particulate Matter] which affects amino acid metabolic process] which results in decreased abundance of Methionine, in Myocytes, Cardiac, Cell Line (PMID 36246901)
- [[Vehicle Emissions results in increased abundance of Particulate Matter] which affects amino acid metabolic process] which results in decreased abundance of Phenylalanine, in Myocytes, Cardiac, Cell Line (PMID 36246901)
- [[Vehicle Emissions results in increased abundance of Particulate Matter] which affects amino acid metabolic process] which results in increased abundance of Arginine, in Myocytes, Cardiac, Cell Line (PMID 36246901)
- [[Vehicle Emissions results in increased abundance of Particulate Matter] which affects amino acid metabolic process] which results in increased abundance of Aspartic Acid, in Myocytes, Cardiac, Cell Line (PMID 36246901)
- [[Vehicle Emissions results in increased abundance of Particulate Matter] which affects amino acid metabolic process] which results in increased abundance of beta-Alanine, in Myocytes, Cardiac, Cell Line (PMID 36246901)
- [[Vehicle Emissions results in increased abundance of Particulate Matter] which affects amino acid metabolic process] which results in increased abundance of Creatinine, in Myocytes, Cardiac, Cell Line (PMID 36246901)
- [[Vehicle Emissions results in increased abundance of Particulate Matter] which affects amino acid metabolic process] which results in increased abundance of Glutamic Acid, in Myocytes, Cardiac, Cell Line (PMID 36246901)
- [[Vehicle Emissions results in increased abundance of Particulate Matter] which affects amino acid metabolic process] which results in increased abundance of Glutathione, in Myocytes, Cardiac, Cell Line (PMID 36246901)
- [[Vehicle Emissions results in increased abundance of Particulate Matter] which affects amino acid metabolic process] which results in increased abundance of Glutathione Disulfide, in Myocytes, Cardiac, Cell Line (PMID 36246901)
- [[Vehicle Emissions results in increased abundance of Particulate Matter] which affects amino acid metabolic process] which results in increased abundance of Glycine, in Myocytes, Cardiac, Cell Line (PMID 36246901)
- [[Vehicle Emissions results in increased abundance of Particulate Matter] which affects amino acid metabolic process] which results in increased abundance of Histidine, in Myocytes, Cardiac, Cell Line (PMID 36246901)
- [[Vehicle Emissions results in increased abundance of Particulate Matter] which affects amino acid metabolic process] which results in increased abundance of Homoserine, in Myocytes, Cardiac, Cell Line (PMID 36246901)
- [[Vehicle Emissions results in increased abundance of Particulate Matter] which affects amino acid metabolic process] which results in increased abundance of Ornithine, in Myocytes, Cardiac, Cell Line (PMID 36246901)
- [[Vehicle Emissions results in increased abundance of Particulate Matter] which affects amino acid metabolic process] which results in increased abundance of Pyrrolidonecarboxylic Acid, in Myocytes, Cardiac, Cell Line (PMID 36246901)
- [[Vehicle Emissions results in increased abundance of Particulate Matter] which affects amino acid metabolic process] which results in increased abundance of Valine, in Myocytes, Cardiac, Cell Line (PMID 36246901)
- [Vehicle Emissions co-treated with 3-(4-methylphenylsulfonyl)-2-propenenitrile] results in increased apoptotic DNA fragmentation, in Monocytes, Macrophages, Cell Line, Tumor (PMID 16705808)
- [Vehicle Emissions results in increased abundance of Particulate Matter] which results in decreased ATP hydrolysis activity, in Myocytes, Cardiac, Cells, Cultured (PMID 30975218)
- Glutathione inhibits the reaction [[[Vehicle Emissions results in increased abundance of Particulate Matter] which affects ATP metabolic process] which results in decreased abundance of Adenosine Triphosphate], in Testis, Epithelial Cells, Cell Line, Transformed (PMID 38768936)
- GYY 4137 inhibits the reaction [[[Vehicle Emissions results in increased abundance of Particulate Matter] which affects ATP metabolic process] which results in decreased abundance of Adenosine Triphosphate], in Testis, Epithelial Cells, Cell Line, Transformed (PMID 38768936)
- [Vehicle Emissions results in increased abundance of Particulate Matter] which affects ATP metabolic process, in Myocytes, Cardiac, Cell Line (PMID 36246901)
- [Vehicle Emissions results in increased abundance of Particulate Matter] which affects ATP metabolic process, in Testis, Epithelial Cells, Cell Line, Transformed (PMID 38768936)
- [[Vehicle Emissions results in increased abundance of Particulate Matter] which affects ATP metabolic process] which results in decreased abundance of Adenosine Triphosphate, in Myocytes, Cardiac, Cell Line, Intracellular Space (PMID 36246901)
- [[Vehicle Emissions results in increased abundance of Particulate Matter] which affects ATP metabolic process] which results in decreased abundance of Adenosine Triphosphate, in Testis, Epithelial Cells, Cell Line, Transformed (PMID 38768936)
- [Vehicle Emissions results in increased abundance of Particulate Matter] which results in decreased axonogenesis, in Corpus Callosum, Axons (PMID 34214084)
- [APOE protein affects the susceptibility to Dietary Fats] affects the reaction [Vehicle Emissions results in increased cell population proliferation], in Lung, Macrophages (PMID 24330719)
- [APOE protein affects the susceptibility to Dietary Fats] affects the reaction [Vehicle Emissions results in increased cell population proliferation], in Lung, Neutrophils (PMID 24330719)
- CYBB gene mutant form inhibits the reaction [Vehicle Emissions results in decreased cell population proliferation], in Dopaminergic Neurons, Cells, Cultured (PMID 15319363)
- GATA3 protein affects the reaction [[Vehicle Emissions co-treated with Antigens, Dermatophagoides] results in increased cell population proliferation], in Lung, Eosinophils (PMID 27315767)
- RAG2 protein affects the reaction [[Vehicle Emissions co-treated with Antigens, Dermatophagoides] results in increased cell population proliferation], in Lung, Eosinophils (PMID 27315767)
- [Vehicle Emissions co-treated with Antigens, Dermatophagoides] results in increased cell population proliferation, in Lung, Dendritic Cells (PMID 27315767)
- [Vehicle Emissions co-treated with Antigens, Dermatophagoides] results in increased cell population proliferation, in Lung, Neutrophils (PMID 27315767)
- [Vehicle Emissions co-treated with Antigens, Dermatophagoides] results in increased cell population proliferation, in Lung, CD4-Positive T-Lymphocytes (PMID 27315767)
- [Vehicle Emissions co-treated with Antigens, Dermatophagoides] results in increased cell population proliferation, in Lung, CD8-Positive T-Lymphocytes (PMID 27315767)
- [Vehicle Emissions co-treated with Antigens, Dermatophagoides] results in increased cell population proliferation, in Lung, Eosinophils (PMID 27315767)
- Vehicle Emissions results in decreased cell population proliferation, in Leydig Cells, Cell Line (PMID 18805477)
- Vehicle Emissions results in decreased cell population proliferation, in Dopaminergic Neurons, Cells, Cultured (PMID 15319363)
- Vehicle Emissions results in decreased cell population proliferation, in Spleen (PMID 15004186)
- [Vehicle Emissions results in increased abundance of Particulate Matter] which results in decreased cell population proliferation, in Corpus Callosum, Oligodendroglia (PMID 34214084)
- [Vehicle Emissions results in increased abundance of Particulate Matter] which results in decreased cell population proliferation, in Testis, Epithelial Cells, Cell Line, Transformed (PMID 38768936)
- Vehicle Emissions results in increased cell population proliferation, in Lung, Macrophages (PMID 24330719)
- Vehicle Emissions results in increased cell population proliferation, in Lung, Neutrophils (PMID 24330719)
- [Vehicle Emissions results in increased abundance of Particulate Matter] which affects cellular calcium ion homeostasis, in Myocytes, Cardiac, Cell Line (PMID 36246901)
- astaxanthine inhibits the reaction [[Vehicle Emissions results in increased abundance of Particulate Matter] which results in decreased cellular metabolic process], in Microglia, Cell Line (PMID 33008094)
- Glutathione inhibits the reaction [[Vehicle Emissions results in increased abundance of Particulate Matter] which results in decreased cellular metabolic process], in Testis, Epithelial Cells, Cell Line, Transformed (PMID 38768936)
- GYY 4137 inhibits the reaction [[Vehicle Emissions results in increased abundance of Particulate Matter] which results in decreased cellular metabolic process], in Testis, Epithelial Cells, Cell Line, Transformed (PMID 38768936)
- [Vehicle Emissions results in increased abundance of Particulate Matter] which results in decreased cellular metabolic process, in Microglia, Cell Line (PMID 33008094)
- [Vehicle Emissions results in increased abundance of Particulate Matter] which results in decreased cellular metabolic process, in Testis, Epithelial Cells, Cell Line, Transformed (PMID 38768936)
- [Vehicle Emissions results in increased abundance of Particulate Matter] which results in decreased cellular respiration, in Myocytes, Cardiac, Cells, Cultured (PMID 30975218)
- [APOE protein affects the susceptibility to Vehicle Emissions] which results in increased cellular response to DNA damage stimulus, in Liver (PMID 17602821)
- NFE2L2 gene mutant form promotes the reaction [Vehicle Emissions results in increased cellular response to DNA damage stimulus], in Lung (PMID 11437637)
- [[Ozone results in increased oxidation of Vehicle Emissions] which results in increased chemical synthesis of Aerosols] which results in increased cellular response to DNA damage stimulus, in Plasma (PMID 25361045)
- Rosmarinic Acid inhibits the reaction [Vehicle Emissions results in increased cellular response to DNA damage stimulus], in Lung (PMID 12684091)
- Vehicle Emissions affects the reaction [OGG1 affects cellular response to DNA damage stimulus], in Lung (PMID 17364943)
- Vehicle Emissions results in increased cellular response to DNA damage stimulus, in Lung (PMID 11437637, 12684091, 12919962)
- [NFE2L2 gene mutant form affects the susceptibility to Vehicle Emissions] which results in increased cellular response to xenobiotic stimulus, in Bronchi (PMID 18614404)
- fumonisin B1 inhibits the reaction [Vehicle Emissions results in increased ceramide biosynthetic process], in Bronchi, Epithelial Cells (PMID 27376354)
- Vehicle Emissions results in increased ceramide biosynthetic process, in Bronchi, Epithelial Cells (PMID 27376354)
- Vehicle Emissions results in decreased cholesterol biosynthetic process, in Hippocampus, Neurons, Cell Line (PMID 30055298)
- Vehicle Emissions results in increased cholesterol biosynthetic process, in Plasma (PMID 31340670)
- Vehicle Emissions results in increased collagen biosynthetic process, in Lung (PMID 30530184)
- [Vehicle Emissions results in increased abundance of Particulate Matter] which affects cysteine-type endopeptidase activity, in Heart (PMID 29709705)
- [Vehicle Emissions results in increased abundance of Particulate Matter] which affects cysteine-type endopeptidase activity, in Liver (PMID 29709705)
- [Vehicle Emissions results in increased abundance of Particulate Matter] which affects cysteine-type endopeptidase activity, in Lung (PMID 29709705)
- Oleic Acid promotes the reaction [[[Vehicle Emissions results in increased abundance of Particulate Matter] which co-treated with Pyruvic Acid] results in decreased cytochrome-c oxidase activity], in Liver, Mitochondria (PMID 31340670)
- [[Vehicle Emissions results in increased abundance of Particulate Matter] which co-treated with Pyruvic Acid] results in decreased cytochrome-c oxidase activity, in Liver, Mitochondria (PMID 31340670)
- [Vehicle Emissions results in increased abundance of Particulate Matter] promotes the reaction [[[OVAL protein results in increased inflammatory response to antigenic stimulus] which results in increased cytokine production involved in inflammatory response] which results in increased secretion of IL13 protein], in Lung (PMID 28495853)
- [Vehicle Emissions results in increased abundance of Particulate Matter] promotes the reaction [[[OVAL protein results in increased inflammatory response to antigenic stimulus] which results in increased cytokine production involved in inflammatory response] which results in increased secretion of IL5 protein], in Lung (PMID 28495853)
- CCR2 gene mutant form inhibits the reaction [Vehicle Emissions results in increased dendritic cell migration], in Lung, Dendritic Cells (PMID 21906792)
- CCR6 gene mutant form inhibits the reaction [Vehicle Emissions results in increased dendritic cell migration], in Lung, Dendritic Cells (PMID 21906792)
- Vehicle Emissions results in increased dendritic cell migration, in Lung, Dendritic Cells (PMID 21906792)
- astaxanthine inhibits the reaction [[[Vehicle Emissions results in increased abundance of Particulate Matter] which results in increased detection of oxidative stress] which results in increased abundance of Nitrites], in Microglia, Cell Line (PMID 33008094)
- [Vehicle Emissions results in increased abundance of Particulate Matter] which results in increased detection of oxidative stress, in Microglia, Cell Line (PMID 33008094)
- [Vehicle Emissions results in increased abundance of Particulate Matter] which results in increased detection of oxidative stress, in Testis, Epithelial Cells, Cell Line, Transformed (PMID 38768936)
- [[Vehicle Emissions results in increased abundance of Particulate Matter] which results in increased detection of oxidative stress] which results in decreased abundance of Glutathione, in Testis, Epithelial Cells, Cell Line, Transformed (PMID 38768936)
- [[Vehicle Emissions results in increased abundance of Particulate Matter] which results in increased detection of oxidative stress] which results in increased abundance of Malondialdehyde, in Testis, Epithelial Cells, Cell Line, Transformed (PMID 38768936)
- [[Vehicle Emissions results in increased abundance of Particulate Matter] which results in increased detection of oxidative stress] which results in increased abundance of Nitrites, in Microglia, Cell Line (PMID 33008094)
- Vehicle Emissions results in increased detection of oxidative stress, in Lung (PMID 30530184)
- [Vehicle Emissions results in increased abundance of Particulate Matter] which affects DNA methylation on cytosine within a CG sequence, in Myocytes, Cardiac, Cells, Cultured (PMID 30975218)
- [[Vehicle Emissions results in increased abundance of Particulate Matter] which affects DNA methylation on cytosine within a CG sequence] which affects the expression of ETV4 mRNA, in Myocytes, Cardiac, Cells, Cultured (PMID 30975218)
- [[Vehicle Emissions results in increased abundance of Particulate Matter] which affects DNA methylation on cytosine within a CG sequence] which affects the expression of GLIPR2 mRNA, in Myocytes, Cardiac, Cells, Cultured (PMID 30975218)
- [[Vehicle Emissions results in increased abundance of Particulate Matter] which affects DNA methylation on cytosine within a CG sequence] which affects the methylation of ERDR1X intron, in Myocytes, Cardiac, Cells, Cultured (PMID 30975218)
- [[Vehicle Emissions results in increased abundance of Particulate Matter] which affects DNA methylation on cytosine within a CG sequence] which affects the methylation of GNAS intron, in Myocytes, Cardiac, Cells, Cultured (PMID 30975218)
- [[Vehicle Emissions results in increased abundance of Particulate Matter] which affects DNA methylation on cytosine within a CG sequence] which affects the methylation of GRB10 intron, in Myocytes, Cardiac, Cells, Cultured (PMID 30975218)
- [[Vehicle Emissions results in increased abundance of Particulate Matter] which affects DNA methylation on cytosine within a CG sequence] which affects the methylation of H13 intron, in Myocytes, Cardiac, Cells, Cultured (PMID 30975218)
- [[Vehicle Emissions results in increased abundance of Particulate Matter] which affects DNA methylation on cytosine within a CG sequence] which affects the methylation of MID1 intron, in Myocytes, Cardiac, Cells, Cultured (PMID 30975218)
- [[Vehicle Emissions results in increased abundance of Particulate Matter] which affects DNA methylation on cytosine within a CG sequence] which affects the methylation of UNC45B intron, in Myocytes, Cardiac, Cells, Cultured (PMID 30975218)
- [[Vehicle Emissions results in increased abundance of Particulate Matter] which affects DNA methylation on cytosine within a CG sequence] which affects the methylation of ZFP444 exon, in Myocytes, Cardiac, Cells, Cultured (PMID 30975218)
- [[Vehicle Emissions results in increased abundance of Particulate Matter] which affects DNA methylation on cytosine within a CG sequence] which affects the methylation of ZFP982 intron, in Myocytes, Cardiac, Cells, Cultured (PMID 30975218)
- [Vehicle Emissions results in increased abundance of Particulate Matter] which results in decreased embryonic placenta morphogenesis, in Placenta (PMID 34609516)
- [Vehicle Emissions results in increased abundance of Ozone] which results in increased eosinophil extravasation, in Pulmonary Alveoli (PMID 21355040)
- [Vehicle Emissions results in increased abundance of Particulate Matter] promotes the reaction [OVAL protein results in increased eosinophil extravasation], in Lung, Eosinophils (PMID 24365139)
- Decitabine inhibits the reaction [[Vehicle Emissions results in increased susceptibility to OVAL protein] which affects eosinophil homeostasis], in Lung, Eosinophils (PMID 28495853)
- [Vehicle Emissions results in increased susceptibility to OVAL protein] which affects eosinophil homeostasis, in Lung, Eosinophils (PMID 28495853)
- [Vehicle Emissions results in increased abundance of Particulate Matter] which affects exploration behavior (PMID 33525689)
- Vehicle Emissions results in increased fatty acid biosynthetic process, in Hippocampus, Neurons, Cell Line (PMID 30055298)
- [Vehicle Emissions results in increased fatty acid biosynthetic process] which results in increased abundance of alpha-Linolenic Acid, in Hippocampus, Neurons, Cell Line (PMID 30055298)
- Vehicle Emissions results in increased fatty acid oxidation, in Liver (PMID 31340670)
- [Vehicle Emissions results in increased fatty acid oxidation] which results in increased abundance of 13-hydroxy-9,11-octadecadienoic acid, in Liver (PMID 31340670)
- [Vehicle Emissions results in increased fatty acid oxidation] which results in increased abundance of 9-hydroxy-10,12-octadecadienoic acid, in Liver (PMID 31340670)
- [Vehicle Emissions results in increased fatty acid oxidation] which results in increased oxidation of Linoleic Acid, in Liver (PMID 31340670)
- [[Vehicle Emissions results in increased fatty acid oxidation] which results in increased oxidation of Linoleic Acid] which results in increased abundance of 13-hydroxy-9,11-octadecadienoic acid, in Liver (PMID 31340670)
- [[Vehicle Emissions results in increased fatty acid oxidation] which results in increased oxidation of Linoleic Acid] which results in increased abundance of 9-hydroxy-10,12-octadecadienoic acid, in Liver (PMID 31340670)
- [Vehicle Emissions results in increased abundance of Particulate Matter] which results in decreased glial cell growth, in Corpus Callosum, Oligodendroglia (PMID 34214084)
- [Streptozocin co-treated with Vehicle Emissions] affects glutathione metabolic process, in Lung (PMID 23147376)
